Reaction: Roquefortine C + 2 [Reduced NADPH---hemoprotein reductase] + 2 Oxygen <=> Glandicoline A + 2 [Oxidized NADPH---hemoprotein reductase] + 3 H2O
KEGG reaction R12441

Equation:
Roquefortine C + 2 [Reduced NADPH---hemoprotein reductase] + 2 Oxygen <=> Glandicoline A + 2 [Oxidized NADPH---hemoprotein reductase] + 3 H2O

Compounds:
- H2O (C00001, H2O)
- Oxygen (C00007, O2)
- [Reduced NADPH---hemoprotein reductase] (C03024)
- [Oxidized NADPH---hemoprotein reductase] (C03161)
- Roquefortine C (C22165, C22H23N5O2)
- Glandicoline A (C22166, C22H21N5O3)

Pathways:
- Staurosporine biosynthesis (map00404)
- Biosynthesis of secondary metabolites (map01110)

Enzymes:
- (EC 1.14.14.-)

Orthologs:
- mycotoxins biosynthesis FAD-dependent monooxygenase (ROQM, K23890)

Comment:
- flavin-dependent monooxygenase
